GORAB: innate immunity interactions
Curated in InnateDB. Organism: Homo sapiens.

- APP interacts with GORAB (physical association). protein array, PMID 21832049